JAK

Organism: Homo sapiens

Subunits:
Tyrosine-protein kinase JAK1 (JAK1, UniProt P23458), EC 2.7.10.2. Tyrosine kinase of the non-receptor type, involved in the IFN-alpha/beta/gamma signal pathway. Kinase partner for the interleukin (IL)-2 receptor
Tyrosine-protein kinase JAK2 (JAK2, UniProt O60674), EC 2.7.10.2. Non-receptor tyrosine kinase involved in various processes such as cell cycle progression, apoptosis, mitotic recombination, genetic instability and histone modifications. In the cytoplasm, plays a pivotal role in signal transduction via its association with cytokine receptors, which constitutes an initiating step in signaling for many members of the cytokine receptor superfamily including the receptors for growth hormone (GHR), prolactin (PRLR), leptin (LEPR), erythropoietin (EPOR), granulocyte-macrophage colony-stimulating factor (CSF2), thrombopoietin (THPO) and multiple interleukins. Following stimulation with erythropoietin (EPO) during erythropoiesis, it is autophosphorylated and activated, leading to its association with erythropoietin receptor (EPOR) and tyrosine phosphorylation of residues in the EPOR cytoplasmic domain. Also involved in promoting the localization of EPOR to the plasma membrane. Also acts downstream of some G-protein coupled receptors. Plays a role in the control of body weight. In the nucleus, plays a key role in chromatin by specifically mediating phosphorylation of 'Tyr-41' of histone H3 (H3Y41ph), a specific tag that promotes exclusion of CBX5 (HP1 alpha) from chromatin
Tyrosine-protein kinase JAK3 (JAK3, UniProt P52333), EC 2.7.10.2. Tyrosine kinase of the non-receptor type, involved in the interleukin-2 and interleukin-4 signaling pathway. Phosphorylates STAT6, IRS1, IRS2 and PI3K
Non-receptor tyrosine-protein kinase TYK2 (TYK2, UniProt P29597), EC 2.7.10.2. Probably involved in intracellular signal transduction by being involved in the initiation of type I IFN signaling. Phosphorylates the interferon-alpha/beta receptor alpha chain.

Reactions it takes part in:
Tyrosine-protein phosphatase non-receptor type 2 => JAK